Regulon: IscR regulon
Species: Shewanella baltica OS155
Database: RegPrecise 3
Biological process: Iron-sulfur cluster biogenesis
Effector: Iron-sulfur cluster redox state
Regulator family: Rrf2
Regulator locus tag: Sbal_2398
Regulog: IscR - Shewanellaceae
Regulator type: Transcription factor
Regulation mode: repressor
Size: 11 genes in 5 operons
Method: comparative genomics reconstruction; positions are relative to the first gene's start codon

Regulated operons:
Operon nfuA
  Site: AATTCTTACTAAAACACTCAGGTAT at -46 (score 5)
  nfuA (Sbal_0142): NfuA Fe-S protein maturation
Operon erpA
  Site: ATACTTGAACAAAACAGTCAGGTAA at -64 (score 5.7)
  erpA (Sbal_1163): ErpA, essential respiratory protein A / probable iron binding protein from the HesB_IscA_SufA family
Operon ygbA
  Site: ATATCCGAGTGACAAGCTAAGGTAT at -29 (score 4.5)
  ygbA (Sbal_4067): hypothetical protein involved in nitrosative stress
Operon dnrN
  Site: AATCCTGAGTATTTTAGTCGGGTTT at -89 (score 5.2)
  dnrN (Sbal_3989): Nitric oxide-dependent regulator DnrN or NorA
Operon iscR-iscS-iscU-iscA-hscB-hscA-fdx
  Sites: ATACTTGAGTGTTTTAGTAGGTTTT at -90 (score 5.4); ATACTTGACTGATTTACTCGGGTAT at -64 (score 6.4)
  iscR (Sbal_2398): Iron-sulfur cluster regulator IscR
  iscS (Sbal_2397): Cysteine desulfurase (EC 2.8.1.7), IscS subfamily
  iscU (Sbal_2396): Iron-sulfur cluster assembly scaffold protein IscU
  iscA (Sbal_2395): Iron binding protein IscA for iron-sulfur cluster assembly
  hscB (Sbal_2394): Chaperone protein HscB
  hscA (Sbal_2393): Chaperone protein HscA
  fdx (Sbal_2392): ferredoxin, 2Fe-2S type, ISC system
